Complex: NuA4/Tip60 HAT complex
Species: Homo sapiens
Database: CORUM
Description: The NuA4 histone acetyltransferase (HAT) multisubunit complex is responsible for acetylation of histone H4 and H2A N-terminal tails in yeast. The NuA4/Tip60 HAT complex is highly conserved in eukaryotes playing primary roles in transcription, cellular response to DNA damage, and cell cycle control. ING subunits are probably crucial for acetylation of chromatin substrates.
Functions: mitotic cell cycle; DNA binding; nucleus; DNA topological change; DNA repair; apoptotic process; chromosome organization; regulation of cell cycle
Cell line: HeLa S3 cells
Purification: far western blotting
Reference: PMID 16387653

Subunits (10):
- ACTL6A (actin like 6A): Actin-like protein 6A
- EP400 (E1A binding protein p400): E1A-binding protein p400
- EPC1 (enhancer of polycomb 1): Enhancer of polycomb homolog 1
- RUVBL1 (RuvB like AAA ATPase 1): RuvB-like 1
- MORF4L1 (mortality factor 4 like 1): Mortality factor 4-like protein 1
- TRRAP (transformation/transcription domain associated protein): Transformation/transcription domain-associated protein
- DMAP1 (DNA methyltransferase 1 associated protein 1): DNA methyltransferase 1-associated protein 1
- ING3 (inhibitor of growth family member 3): Inhibitor of growth protein 3
- KAT5 (lysine acetyltransferase 5): Histone acetyltransferase KAT5
- BRD8 (bromodomain containing 8): Bromodomain-containing protein 8
